OPT1 (SGD:S000003748)
Organism: Saccharomyces cerevisiae S288C
Type: Gene Ontology causal activity model

Annotated activities:
- OPT1 acts in oligopeptide transport [direct assay: PMID 16149917]
- OPT1 has oligopeptide transmembrane transporter activity [mutant phenotype: PMID 10652283]
Other statements:
- OPT1 (located in plasma membrane) [direct assay: PMID 19496824]